Pathway: CTP biosynthesis via salvage pathway
Organism: Streptococcus pneumoniae serotype 2 (strain D39 / NCTC 7466)

Class: Pyrimidine metabolism

Sub-pathway: CTP from cytidine
Step 1 of 3: Uridine kinase, gene udk (SPD_1068), UniProt Q04KA9, EC 2.7.1.48
  uridine + ATP = UMP + ADP + H(+) [RHEA:16825]
  cytidine + ATP = CMP + ADP + H(+) [RHEA:24674]
  Location: Cytoplasm
  Evidence for the pathway: by sequence model
